Category: DnaJ;Other
Organism: Homo sapiens
Source: Almen2009, classes

Members (9):
DNAJB14, DNAJC1, DNAJC14, DNAJC15, DNAJC16, DNAJC18, DNAJC22, DNAJC25, DNAJC30